VARS1 (valyl-tRNA synthetase)
Signalling relations curated in SPIKE. Organism: Homo sapiens.

Interacts with: TFE3 (Y2H) [PMID 17145710]; IKBKG (Y2H) [PMID 14743216, 17145710]; EEF1D (IP) [PMID 16189514]; YWHAZ [PMID 15161933]; VHL (Y2H) [PMID 17145710]; SGK1 (Y2H) [PMID 17145710, 17353931]; EPB41 (Y2H) [PMID 17145710, 17353931]; TRAF6 (Y2H) [PMID 17145710, 17353931]; EEF1A1 (IP) [PMID 16189514]; HLA-B (Y2H) [PMID 17145710, 17353931]; TNFRSF10D (Y2H) [PMID 17145710, 17353931]; MCC (Y2H) [PMID 17145710]; EEF1A2 (Y2H) [PMID 17145710, 17353931]